{beta-D-Gal-(1->4)-[alpha-L-Fuc-(1->3)]-alpha-D-GlcNAc-(1->2)}2-[alpha-D,D-Hep-(1->3)]3-alpha-D-Glu-(1->3)-[alpha-D-Glu-(1->6)]3-alpha-D,D-Hep-(1->3)-beta-L-Fuc-(1->3)-alpha-D-GlcNAc-diphospho-ditrans,octacis-undecaprenol (cpd47336) in ModelSEED biochemistry

formula C161H267N3O88P2, charge -2, mass 3714.795; SMILES CC(=O)N[C@H]1[C@@H](O[C@H]2[C@H](O[C@H]3[C@H](O[C@@H]4O[C@@H](C)[C@@H](O)[C@@H](O)[C@@H]4O)[C@@H](NC(C)=O)[C@@H](O[C@@H]4[C@@H](O[C@@H]5[C@H](O)[C@@H](O[C@@H]6[C@H](O)[C@@H](O[C@@H]7[C@@H](O)[C@@H](O[C@@H]8[C@@H](O)[C@@H](OC[C@H]9O[C@H](OC[C@H]%10O[C@H](O[C@H](CO)[C@H]%11O[C@H](O[C@H]%12[C@H](O)[C@@H](O[C@H]%13[C@H](O)[C@@H](CO)O[C@H](OP(=O)([O-])OP(=O)([O-])OC/C=C(/C)CC/C=C(/C)CC/C=C(/C)CC/C=C(/C)CC/C=C(/C)CC/C=C(/C)CC/C=C(/C)CC/C=C(/C)CC/C=C(\C)CC/C=C(\C)CCC=C(C)C)[C@@H]%13NC(C)=O)O[C@@H](C)[C@H]%12O)[C@@H](O)[C@@H](O)[C@@H]%11O)[C@H](O)[C@@H](O)[C@@H]%10O)[C@H](O)[C@@H](O)[C@@H]9O)O[C@H](CO)[C@H]8O)O[C@H](CO)[C@H]7O)O[C@H]([C@H](O)CO)[C@H]6O)O[C@H]([C@H](O)CO)[C@H]5O)O[C@H]([C@H](O)CO)[C@@H](O)[C@@H]4O)O[C@@H]3CO)O[C@H](CO)[C@H](O)[C@@H]2O)O[C@H](CO)[C@@H](O[C@@H]2O[C@H](CO)[C@H](O)[C@H](O)[C@H]2O)[C@@H]1O[C@@H]1O[C@@H](C)[C@@H](O)[C@@H](O)[C@@H]1O; InChIKey AXYZCNHNWAEUJE-OSQCRHOMSA-L

MetaCyc CPD2DNV-37

Formed in:
- GDP-beta-L-fucose + beta-D-Gal-(1->4)-alpha-D-GlcNAc-(1->2)-beta-D-Gal-(1->4)-[alpha-L-Fuc-(1->3)]-alpha-D-GlcNAc-(1->2)-[alpha-D,D-Hep-(1->3)]3-alpha-D-Glu-(1->3)-[alpha-D-Glu-(1->6)]3-alpha-D,D-Hep-(1->3)-beta-L-Fuc-(1->3)-alpha-D-GlcNAc-diphospho-ditrans,octacis-undecaprenol <=> GDP + H+ + {beta-D-Gal-(1->4)-[alpha-L-Fuc-(1->3)]-alpha-D-GlcNAc-(1->2)}2-[alpha-D,D-Hep-(1->3)]3-alpha-D-Glu-(1->3)-[alpha-D-Glu-(1->6)]3-alpha-D,D-Hep-(1->3)-beta-L-Fuc-(1->3)-alpha-D-GlcNAc-diphospho-ditrans,octacis-undecaprenol (rxn57031)
Consumed in:
- UDP-N-acetylglucosamine + {beta-D-Gal-(1->4)-[alpha-L-Fuc-(1->3)]-alpha-D-GlcNAc-(1->2)}2-[alpha-D,D-Hep-(1->3)]3-alpha-D-Glu-(1->3)-[alpha-D-Glu-(1->6)]3-alpha-D,D-Hep-(1->3)-beta-L-Fuc-(1->3)-alpha-D-GlcNAc-diphospho-ditrans,octacis-undecaprenol <=> UDP + H+ + beta-D-GlcNAc-(1->3)-{beta-D-Gal-(1->4)-[alpha-L-Fuc-(1->3)]-alpha-D-GlcNAc-(1->2)}2-[alpha-D,D-Hep-(1->3)]3-alpha-D-Glu-(1->3)-[alpha-D-Glu-(1->6)]3-alpha-D,D-Hep-(1->3)-beta-L-Fuc-(1->3)-alpha-D-GlcNAc-diphospho-ditrans,octacis-undecaprenol (rxn58758)